Pathway figure: CIN via complex pathways of ROS from in vitro and in vivo studies
Paper: Contrast-induced nephropathy and oxidative stress: mechanistic insights for better interventional approaches. Prit Kusirisin, et al. J Transl Med. 2020;18:400. PMC7576747, F2
Possible Homo sapiens genes, matched automatically to the figure's text: RHO, CAT, STAT1, SP1, SIRT1

Caption: Mechanism of CIN via complex pathways of ROS from in vitro and in vivo studies. Contrast media can generate ROS especially in high risk patients such as DM and CKD through 4 major pathways: (1) MAPK pathway including ERK, JNK and p38; (2) SIRT1 pathway including SIRT1, FoxO, NF-kB, PGC-1 and p53; (3) Rho/ROCK pathway including MYPT-1 and NF-kB; (4) Nrf-2/HO-1 pathway including Nrf-2, NQO1, GSH and HO-1. CIN, contrast-induced nephropathy; CKD, chronic kidney disease; DM, diabetes mellitus; ERK, extracellular signal-related kinases; FoxO, Forkhead-box transcription factor; GSH, glutathione; JNK, c-JUN N-terminal kinase; MAPK, mitogen-activated protein kinase; MYPT-1, myosin-phosphatase target unit; NF-kB, nuclear factor-kB; NQO1, nicotinamide adenine dinucleotide phosphate quinone oxidoreductase 1; Nrf-2/HO-1, nuclear factor erythroid 2-related factor 2/heme oxygenase 1; PGC-1, peroxisome proliferator-activated receptor gamma-assisted activating factor-1; ROCK, rho-kinase; ROS, reactive oxygen species; SIRT1, silent information regulator 1
